Cinnamoyl-CoA (cpd00422) in ModelSEED biochemistry

formula C30H38N7O17P3S, charge -4, mass 894.0; SMILES CC(C)(COP(=O)([O-])OP(=O)([O-])OC[C@H]1O[C@@H](n2cnc3c(N)ncnc32)[C@H](O)[C@@H]1OP(=O)([O-])[O-])[C@@H](O)C(=O)NCCC(=O)NCCSC(=O)/C=C/c1ccccc1; InChIKey JVNVHNHITFVWIX-KZKUDURGSA-J

Synonyms: (E)-3-phenyl-2-prop -2-enoyl-CoA; (E)-Cinnamoyl-CoA; (E)-cinnamoyl-CoA; 3'-phosphonatoadenosine 5'-{3-[(3R)-3-hydroxy-2,2-dimethyl-4-oxo-4-({3-oxo-3-[(2-{[(2E)-3-phenylprop-2-enoyl]sulfanyl}ethyl)amino]propyl}amino)butyl] diphosphate}; trans-cinnamoyl-CoA; S-(Cinnamoyl) coenzyme A

KEGG C00540, C16256; MetaCyc CINNAMOYL-COA; ChEBI 57252

Formed in:
- ATP + CoA + (E)-Cinnamate <=> PPi + AMP + Cinnamoyl-CoA (rxn01613, EC 6.2.1.-, 6.2.1.12)
- NADP + CoA + Cinnamaldehyde <=> NADPH + H+ + Cinnamoyl-CoA (rxn01815, EC 1.2.1.44)
- (R)-Phenyllactyl-CoA <=> H2O + Cinnamoyl-CoA (rxn43002)
- O2 + H+ + benzylmalonyl-CoA => CO2 + H2O2 + Cinnamoyl-CoA (rxn56779)
- Acceptor + 3-phenylpropionyl-CoA <=> Cinnamoyl-CoA + Donor-H2 (rxn60704)
Consumed in:
- 3 H+ + 3 Malonyl-CoA + Cinnamoyl-CoA => 4 CoA + 4 CO2 + Pinosylvin (rxn01814, EC 2.3.1.146)
- 3 H+ + 3 Malonyl-CoA + Cinnamoyl-CoA => 4 CoA + 3 CO2 + Pinocembrin chalcone (rxn07777, EC 2.3.1.-, 2.3.1.74)
- NADPH + O2 + H+ + Cinnamoyl-CoA => H2O + NADP + 4-Coumaroyl-CoA (rxn14020, EC 1.14.13.11)
- Cinnamoyl-CoA + (R)-phenyllactate <=> (E)-Cinnamate + (R)-Phenyllactyl-CoA (rxn17738, EC 2.8.3.17)
- H2O + Cinnamoyl-CoA <=> Hydroxycinnamoyl-CoA (rxn20691)
- Cinnamoyl-CoA => 4-Coumaroyl-CoA (rxn21566)
- H+ + Cinnamoyl-CoA + (4E)-5-(4-hydroxyphenyl)-3-oxopent-4-enoic acid <=> CoA + CO2 + (1E,6E)-1-(4-hydroxyphenyl)-7-phenylhepta-1,6-diene-3,5-dione (rxn21581)
- Cinnamoyl-CoA + Serotonin <=> CoA + H+ + cinnamic acid serotonin amide (rxn25097)
- Tyramine + Cinnamoyl-CoA <=> CoA + H+ + cinnamoyltyramine (rxn25098, EC 2.3.1.110)
- Cinnamoyl-CoA => CoA + (E)-Cinnamate (rxn30798)
- 35 H+ + 19 Malonyl-CoA + 15 Cinnamoyl-CoA <=> 34 CoA + 12 CO2 + 12 Pinocembrin chalcone (rxn31540)
- H2O + Cinnamoyl-CoA => CoA + H+ + (E)-Cinnamate (rxn32519, EC 6.2.1.-)
- Cinnamoyl-CoA + PLCT <=> (E)-Cinnamate + (R)-Phenyllactyl-CoA (rxn39862)
- Glycine + Cinnamoyl-CoA <=> CoA + H+ + 2-[(2E)-3-phenylprop-2-enamido]acetate (rxn47882)
- 3 H+ + 3 Malonyl-CoA + Cinnamoyl-CoA + a chalcone synthase <=> 4 CoA + 3 CO2 + (8E)-3,5,7-trioxo-9-phenylnon-8-enoyl-[chalcome synthase] (rxn58473)
- 2 H+ + 2 Malonyl-CoA + Cinnamoyl-CoA => 3 CoA + 2 CO2 + (E)-4-hydroxy-6-(styryl)pyran-2-one (rxn58867)
- 2 H+ + 2 Malonyl-CoA + Cinnamoyl-CoA + Polyketide-ACP-Proteins <=> 3 CoA + 2 CO2 + (6E)-3,5-dioxo-7-phenylhept-6-enoyl-[styrylpyrone synthase] (rxn59723)